# C-type lectin domain family 2 member A
KEGG ortholog K22680
Symbol: CLEC2A

Functional classification
* KEGG Orthology (KO) > Brite Hierarchies > Protein families: signaling and cellular processes > Lectins
* Lectins > C-Type lectins > NK cell receptors

Genes in model organisms
* Homo sapiens (human): CLEC2A

References
* Spreu J et al. CLEC2A: a novel, alternatively spliced and skin-associated member of the NKC-encoded AICL-CD69-LLT1 family. Immunogenetics 59:903-12 (2007) doi:10.1007/s00251-007-0263-1
